Glycine biosynthesis in Campylobacter jejuni subsp. jejuni serotype O:23/36 (strain 81-176)

Class: Amino-acid biosynthesis

Sub-pathway: glycine from L-serine
Step 1 of 1: Serine hydroxymethyltransferase, gene glyA (CJJ81176_0425), UniProt A1VYC2, EC 2.1.2.1
  (6R)-5,10-methylene-5,6,7,8-tetrahydrofolate + glycine + H2O = (6S)-5,6,7,8-tetrahydrofolate + L-serine [RHEA:15481]
  Cofactors: pyridoxal 5'-phosphate
  Location: Cytoplasm
  Evidence for the pathway: by sequence model
